MNXR102826: Phosphatidylinositol 4-kinase (C16:0,C16:0)

Reaction: 1-Phosphatidyl-1D-myo-inositol 4-phosphate (homo sapiens, C16:0, C16:0) (MNXM146433) + ADP (MNXM40333) = Phosphatidylinositol (homo sapiens, C16:0, C16:0) (MNXM147259) + ATP (MNXM3)
Not balanced or not checked.

The same reaction in each source database:
- BiGG PIK4_16_0_16_0 (Phosphatidylinositol 4-kinase (C16:0,C16:0)): ADP C10H12N5O10P2 + H+ + 1-Phosphatidyl-1D-myo-inositol 4-phosphate (homo sapiens, C16:0, C16:0) = ATP C10H12N5O13P3 + Phosphatidylinositol (homo sapiens, C16:0, C16:0)
